Reaction: MobA-M1-M2 + apoTorA = Enzyme-ligand complex
Not balanced or not checked.

The same reaction in each source database:
- SABIO-RK: MobA-M1-M2 + apoTorA = Enzyme-ligand complex

Names: molybdenum cofactor guanylyltransferase
EC numbers: 2.7.7.77 (molybdenum cofactor guanylyltransferase)
Source identifiers: SABIO-RK 15336
MetaNetX MNXR194796
